Left side:
- lanosterol: CHEBI:16521; formula C30H50O, charge 0; SMILES CC(C)=CCC[C@@H](C)[C@H]1CC[C@@]2(C)C3=C(CC[C@]12C)[C@@]1(C)CC[C@H](O)C(C)(C)[C@@H]1CC3
- reduced [NADPH--hemoprotein reductase]: GENERIC:11964; reactive part FMNH2 (CHEBI:57618)
- O2 [dioxygen]: CHEBI:15379; formula O2, charge 0; SMILES O=O
Right side:
- 32-hydroxylanosterol: CHEBI:166806; formula C30H50O2, charge 0; SMILES CC(C)=CCC[C@@H](C)[C@H]1CC[C@@]2(CO)C3=C(CC[C@]12C)[C@@]1(C)CC[C@H](O)C(C)(C)[C@@H]1CC3
- oxidized [NADPH--hemoprotein reductase]: GENERIC:11965; reactive part FMN (CHEBI:58210)
- H2O [water]: CHEBI:15377; formula H2O, charge 0; SMILES O
- H(+) [hydron]: CHEBI:15378; formula H, charge 1; SMILES [H+]
Reaction SMILES (left to right): [H][C@@]12CCC3=C(CC[C@@]4(C)[C@@]3(C)CC[C@]4([H])[C@H](C)CCC=C(C)C)[C@@]1(C)CC[C@H](O)C2(C)C.CC1=C(C)C=C2C(=C1)NC1=C(NC(=O)NC1=O)N2C[C@H](O)[C@H](O)[C@H](O)COP(=O)([O-])[O-].O=O>>[H][C@@]12CCC3=C(CC[C@@]4(C)[C@@]3(CO)CC[C@]4([H])[C@H](C)CCC=C(C)C)[C@@]1(C)CC[C@H](O)C2(C)C.CC1=C(C)C=C2C(=C1)/N=C1/C(=O)[N-]C(=O)N=C1N2C[C@H](O)[C@H](O)[C@H](O)COP(=O)([O-])[O-].[H]O[H].[H+]
Status: approved, chemically balanced.

Enzymes curated in Swiss-Prot (30 proteins, 26 organisms):
- Aspergillus flavus (strain ATCC 200026 / FGSC A1120 / IAM 13836 / NRRL 3357 / JCM 12722 / SRRC 167): cyp51A, Sterol 14-alpha demethylase (B8N2C8; physiological direction left-to-right; by similarity); cyp51B, Sterol 14-alpha demethylase (B8NFL5; physiological direction left-to-right; by similarity); cyp51c, Sterol 14-alpha demethylase (B8NUK6; physiological direction left-to-right; by similarity)
- Aspergillus fumigatus (strain ATCC MYA-4609 / CBS 101355 / FGSC A1100 / Af293) (Neosartorya fumigata): cyp51B, Sterol 14-alpha demethylase cyp51B (E9QY26; physiological direction left-to-right; curator inference; PMID:26269599); cyp51A, Sterol 14-alpha demethylase cyp51A (Q4WNT5; physiological direction left-to-right; by similarity)
- Aspergillus nomiae NRRL (strain ATCC 15546 / NRRL 13137 / CBS 260.88 / M93): rstn2, Sterol 14-alpha demethylase rstn2 (A0A0L1JEW4; physiological direction left-to-right; by similarity)
- Aspergillus sclerotiorum: resB, Sterol 14-alpha demethylase resB (P0DXU9; physiological direction left-to-right; by similarity)
- Bos taurus (Bovine): CYP51A1, Lanosterol 14-alpha demethylase (Q4PJW3; physiological direction left-to-right; by similarity)
- Candida albicans (strain SC5314 / ATCC MYA-2876) (Yeast): ERG11, Lanosterol 14-alpha demethylase (P10613; physiological direction left-to-right; by similarity)
- Candida glabrata (strain ATCC 2001 / BCRC 20586 / JCM 3761 / NBRC 0622 / NRRL Y-65 / CBS 138) (Yeast) (Nakaseomyces glabratus): ERG11, Lanosterol 14-alpha demethylase (P50859; physiological direction left-to-right; by similarity)
- Candida tropicalis (Yeast): ERG11, Lanosterol 14-alpha demethylase (P14263; physiological direction left-to-right; by similarity)
- Cunninghamella elegans: CYP51, Lanosterol 14-alpha demethylase (Q9UVC3; physiological direction left-to-right; by similarity)
- Danio rerio (Zebrafish) (Brachydanio rerio): cyp51, Lanosterol 14-alpha demethylase (Q1JPY5; physiological direction left-to-right; curator inference; PMID:24361620)
- Dictyostelium discoideum (Social amoeba): cyp51, Probable lanosterol 14-alpha demethylase (Q1ZXH9; physiological direction left-to-right; by similarity)
- Eremothecium gossypii (strain ATCC 10895 / CBS 109.51 / FGSC 9923 / NRRL Y-1056) (Yeast) (Ashbya gossypii): ERG11, Lanosterol 14-alpha demethylase (Q759W0; physiological direction left-to-right; by similarity)
- Erysiphe necator (Grape powdery mildew) (Uncinula necator): CYP51, Eburicol 14-alpha-demethylase (O14442; physiological direction left-to-right; by similarity)
- Gibberella zeae (strain ATCC MYA-4620 / CBS 123657 / FGSC 9075 / NRRL 31084 / PH-1) (Wheat head blight fungus) (Fusarium graminearum): CYP51B, Sterol 14-alpha demethylase CYP51A (I1RBR4; physiological direction left-to-right; by similarity); CYP51A, Sterol 14-alpha demethylase CYP51A (I1RJR2; physiological direction left-to-right; by similarity)
- Homo sapiens (Human): CYP51A1, Lanosterol 14-alpha demethylase (Q16850; physiological direction left-to-right; by similarity)
- Macaca fascicularis (Crab-eating macaque) (Cynomolgus monkey): CYP51A1, Lanosterol 14-alpha demethylase (Q4R8S6; physiological direction left-to-right; by similarity)
- Mus musculus (Mouse): Cyp51a1, Lanosterol 14-alpha demethylase (Q8K0C4; physiological direction left-to-right; by similarity)
- Mycosarcoma maydis (Corn smut fungus) (Ustilago maydis): ERG11, Lanosterol 14-alpha demethylase (P49602; physiological direction left-to-right; by similarity)
- Penicillium italicum (Blue mold): CYP51, Eburicol 14-alpha-demethylase (Q12664; physiological direction left-to-right; by similarity)
- Pichia kudriavzevii (Yeast) (Issatchenkia orientalis): CYP51, Lanosterol 14-alpha demethylase (Q02315; physiological direction left-to-right; by similarity)
- Pongo abelii (Sumatran orangutan) (Pongo pygmaeus abelii): CYP51A1, Lanosterol 14-alpha demethylase (Q5RE72; physiological direction left-to-right; by similarity)
- Pyrenophora dematioidea (Helminthosporium dematioideum): ORF1, Sterol 14-alpha demethylase (P0DXV0; physiological direction left-to-right; by similarity)
- Rattus norvegicus (Rat): Cyp51a1, Lanosterol 14-alpha demethylase (Q64654; physiological direction left-to-right; curator inference; PMID:3782148)
- Saccharomyces cerevisiae (strain ATCC 204508 / S288c) (Baker's yeast): ERG11, Lanosterol 14-alpha demethylase CYP51 (P10614; physiological direction left-to-right; curator inference; PMID:3543000)
- Schizosaccharomyces pombe (strain 972 / ATCC 24843) (Fission yeast): erg11, Lanosterol 14-alpha demethylase erg11 (Q09736; physiological direction left-to-right; by similarity)
- Sus scrofa (Pig): CYP51A1, Lanosterol 14-alpha demethylase (O46420; physiological direction left-to-right; by similarity)

Literature: PMID:23583456, PMID:3782148, PMID:3543000

These participants make up RHEA:75103: lanosterol + reduced [NADPH--hemoprotein reductase] + O2 = 32-hydroxylanosterol + oxidized [NADPH--hemoprotein reductase] + H2O + H(+)
Cross-references: MetaCyc RXN66-303
Comment: RHEA:75103 part of RHEA:25286
Specific form of: a 14alpha-methyl steroid + reduced [NADPH--hemoprotein reductase] + O2 = a 14alpha-hydroxymethyl steroid + oxidized [NADPH--hemoprotein reductase] + H2O + H(+) (RHEA:68060)
